L-lysine biosynthesis via DAP pathway in Burkholderia orbicola (strain MC0-3)

Class: Amino-acid biosynthesis

Sub-pathway: (S)-tetrahydrodipicolinate from L-aspartate
Step 4 of 4: 4-hydroxy-tetrahydrodipicolinate reductase, gene dapB (Bcenmc03_0618), UniProt B1JVG6, EC 1.17.1.8
  (S)-2,3,4,5-tetrahydrodipicolinate + NAD(+) + H2O = (2S,4S)-4-hydroxy-2,3,4,5-tetrahydrodipicolinate + NADH + H(+) [RHEA:35323]
  (S)-2,3,4,5-tetrahydrodipicolinate + NADP(+) + H2O = (2S,4S)-4-hydroxy-2,3,4,5-tetrahydrodipicolinate + NADPH + H(+) [RHEA:35331]
  Location: Cytoplasm
  Evidence for the pathway: by sequence model

Sub-pathway: LL-2,6-diaminopimelate from (S)-tetrahydrodipicolinate (succinylase route)
Step 1 of 3: 2,3,4,5-tetrahydropyridine-2,6-dicarboxylate N-succinyltransferase, gene dapD (Bcenmc03_2049), UniProt B1JUG0, EC 2.3.1.117
  (S)-2,3,4,5-tetrahydrodipicolinate + succinyl-CoA + H2O = (S)-2-succinylamino-6-oxoheptanedioate + CoA [RHEA:17325]
  Location: Cytoplasm
  Evidence for the pathway: by sequence model
Step 3 of 3: Succinyl-diaminopimelate desuccinylase, gene dapE (Bcenmc03_2051), UniProt B1JUG2, EC 3.5.1.18
  N-succinyl-(2S,6S)-2,6-diaminopimelate + H2O = (2S,6S)-2,6-diaminopimelate + succinate [RHEA:22608]
  Cofactors: Zn(2+), Co(2+)
  Function: Catalyzes the hydrolysis of N-succinyl-L,L-diaminopimelic acid (SDAP), forming succinate and LL-2,6-diaminopimelate (DAP), an intermediate involved in the bacterial biosynthesis of lysine and meso-diaminopimelic acid, an essential component of bacterial cell walls.
  Evidence for the pathway: by sequence model
